COMMD4 (Homo sapiens): relations recorded in Comparative Toxicogenomics Database
Pathway Commons computed the links between genes from records about chemicals. Many just mean that two genes share a chemical or a treatment in the cited papers.

COMMD4 has its state changed by AQP7 [PMID 11972053, 32406909]; AQP9 [PMID 11972053, 19341753, 32406909]; AS3MT [PMID 28537708, 32406909]; CTSL [PMID 23968587, 32406909]; GSTO1 [PMID 16930657, 32406909]; PNP [PMID 12928150, 19248796, 32406909]; SLCO1B1 [PMID 16479312, 32406909].
COMMD4 is affected by (+)-catechin [PMID 24763279]; 2,2',4,4'-Tetrabromodiphenyl ether [PMID 31675489]; 2,4,6-tribromophenol [PMID 31675489]; 2,4-dibromophenyl 2,4,6-tribromophenyl ether [PMID 31675489]; 3,3',5,5'-tetrabromobisphenol A [PMID 31675489]; Lactic Acid [PMID 30851411]; Selenium [PMID 19244175]; arsenite(3-) [PMID 32406909]; bis(2-ethylhexyl) phthalate [PMID 31163220]; bisphenol A [PMID 21786754, 25181051, 30903817]; cisplatin [PMID 27594783]; cobalt dichloride [PMID 19320972, 19376846]; copper(II) chloride [PMID 17211630]; copper(II) sulfate [PMID 19549813]; coumestrol [PMID 19167446]; cyclosporin A [PMID 25562108]; cypermethrin [PMID 27704156]; decabromodiphenyl ether [PMID 31675489]; ivermectin [PMID 32959892]; methylmercury chloride [PMID 28001369]; sodium arsenite [PMID 29361514, 34032870]; sunitinib [PMID 31533062]; urethane [PMID 28818685]; vorinostat [PMID 27188386].
COMMD4 is in a complex with G3BP1.